Lithium carbonate Drug Metabolism (PW132243)

Organism: Homo sapiens
Category: Metabolic

Description
Lithium carbonate is a drug that is not metabolized by the human body as determined by current research and biotransformer analysis. Lithium carbonate passes through the liver and is then excreted from the body mainly through the kidney.

Proteins
Solute carrier organic anion transporter family member 1B1 (SLCO1B1, Q9Y6L6)

Compounds and other labels in the diagram
Carbonate; Lithium; Liver

References
PMID 29126136